RHEA:33987: neoabietadiene synthase

Enzyme classification: EC 4.2.3.132, neoabietadiene synthase
Equation: (+)-copalyl diphosphate = neoabietadiene + diphosphate
Left side:
- (+)-copalyl diphosphate [5α,9α,10β-labda-8(20),13-dien-15-yl diphosphate(3−)]: CHEBI:58635; formula C20H33O7P2, charge -3; SMILES C=C1CC[C@H]2C(C)(C)CCC[C@]2(C)[C@H]1CC/C(C)=C/COP(=O)([O-])OP(=O)([O-])[O-]
Right side:
- neoabietadiene: CHEBI:29651; formula C20H32, charge 0; SMILES CC(C)=C1C=C2CC[C@H]3C(C)(C)CCC[C@]3(C)[C@H]2CC1
- diphosphate [diphosphate(3−)]: CHEBI:33019; formula HO7P2, charge -3; SMILES O=P([O-])([O-])OP(=O)([O-])O
Reaction SMILES (left to right): [H][C@@]12CCC(=C)[C@H](CC/C(C)=C/COP(=O)([O-])OP(=O)([O-])[O-])[C@@]1(C)CCCC2(C)C>>[H][C@]12CCC(=C(C)C)C=C1CC[C@@]1([H])C(C)(C)CCC[C@]21C.O=P([O-])([O-])OP(=O)([O-])O
Status: approved, chemically balanced.
Cross-references: MetaCyc RXN-8512; KEGG R06303

Enzymes curated in Swiss-Prot (6 proteins, 5 organisms):
- Abies balsamea (Balsam fir) (Pinus balsamea): LAS, Bifunctional abietadiene synthase, chloroplastic (H8ZM70; experimental; PMID:22337889)
- Abies grandis (Grand fir) (Pinus grandis): AS, Bifunctional abietadiene synthase, chloroplastic (Q38710; experimental; PMID:10814381, PMID:11112547)
- Pinus banksiana (Jack pine) (Pinus divaricata): TPS-LAS1, Bifunctional levopimaradiene synthase, chloroplastic (M4HXU6; experimental; PMID:23370714)
- Pinus contorta (Shore pine) (Lodgepole pine): TPS-LAS1, Bifunctional levopimaradiene synthase, chloroplastic (M4HY05; experimental; PMID:23370714); TPS-LAS2, Bifunctional levopimaradiene synthase, chloroplastic (M4HYC6; experimental; PMID:23370714)
- Pinus taeda (Loblolly pine): LPS, Bifunctional levopimaradiene synthase, chloroplastic (Q50EK2; experimental; PMID:16497345)

Literature: PMID:22337889, PMID:23370714, PMID:11112547, PMID:16497345, PMID:22219188
